EC 1.3.3.4: protoporphyrinogen oxidase (BRENDA) (part 8 of 11)
Inhibitors (-) in Digitaria sanguinalis / Echinochloa crus-galli: 2-[4-chloro-2-fluoro-5-(propan-2-yloxy)phenyl]-2,3,4,5,6,7-hexahydro-1H-isoindol-1-one [Zhang 2010]; 2-[4-chloro-5-(cyclopentyloxy)-2-fluorophenyl]-3-hydroxyoctahydro-1H-isoindol-1-one [Zhang 2010]; 2-{4-chloro-2-fluoro-5-[(3-fluorobenzyl)oxy]phenyl}-3-hydroxy-2,3,4,5,6,7-hexahydro-1H-isoindol-1-one [Zhang 2010]; 2-{4-chloro-5-[(3-chlorobenzyl)oxy]-2-fluorophenyl}-3-(prop-2-en-1-yloxy)-2,3,4,5,6,7-hexahydro-1H-isoindol-1-one [Zhang 2010]; 2-{4-chloro-5-[(3-chlorobenzyl)oxy]-2-fluorophenyl}-3-ethoxy-2,3,4,5,6,7-hexahydro-1H-isoindol-1-one [Zhang 2010]; 2-{4-chloro-5-[(3-chlorobenzyl)oxy]-2-fluorophenyl}-3-methoxy-2,3,4,5,6,7-hexahydro-1H-isoindol-1-one [Zhang 2010]; 4-chloro-phthalimide [Zhang 2010]; chlorphthalim [Zhang 2010]; ethyl 2-[2-chloro-4-fluoro-5-(1-hydroxy-3-oxooctahydro-2H-isoindol-2-yl)phenoxy]propanoate [Zhang 2010]; ethyl 2-[2-chloro-5-(1,3-dioxooctahydro-2H-isoindol-2-yl)-4-fluorophenoxy]propanoate [Zhang 2010]; ethyl [2-chloro-4-fluoro-5-(1-hydroxy-3-oxooctahydro-2H-isoindol-2-yl)phenoxy]acetate [Zhang 2010]; ethyl [2-chloro-5-(1,3-dioxooctahydro-2H-isoindol-2-yl)-4-fluorophenoxy]acetate [Zhang 2010]; design, syntheses and crystal structures of N-phenyl pyrrolidin-2-ones and N-phenyl-1H-pyrrol-2-ones as protoporphyrinogen oxidase inhibitors, quantitative structure-activity relationships, overview [Zhang 2010]; oxadiargyl (derived from chlorphthalim) [Zhang 2010]; oxadiazon (derived from chlorphthalim) [Zhang 2010]; pentoxazone (derived from chlorphthalim) [Zhang 2010]; sulfentrazone (derived from chlorphthalim) [Zhang 2010]; (E)-4-ethoxy-3-methyl-4-oxobut-2-en-2-yl 2-chloro-4-fluoro-5-(3,4,5,6-tetrahydrophthalimido)benzoate [Chen 2017]; (E)-4-ethoxy-3-methyl-4-oxobut-2-en-2-yl 2-chloro-5-(3,4,5,6-tetrahydrophthalimido)benzoate [Chen 2017]; (E)-4-ethoxy-4-oxobut-2-en-2-yl 2-chloro-4-fluoro-5-(3,4,5,6-tetrahydrophthalimido)benzoate [Chen 2017]; (E)-4-ethoxy-4-oxobut-2-en-2-yl 2-chloro-5-(3,4,5,6-tetrahydrophthalimido)benzoate [Chen 2017]; (E)-4-oxo-4-propoxybut-2-en-1-yl 2-chloro-4-fluoro-5-(3,4,5,6-tetrahydrophthalimido)benzoate [Chen 2017]; (E)-4-oxo-4-propoxybut-2-en-1-yl 2-chloro-5-(3,4,5,6-tetrahydrophthalimido)benzoate [Chen 2017]; 1-(allyloxy)-1-oxopropan-2-yl 2-chloro-4-fluoro-5-(3,4,5,6-tetrahydrophthalimido)benzoate [Chen 2017]; 1-(allyloxy)-1-oxopropan-2-yl 2-chloro-5-(3,4,5,6-tetrahydrophthalimido)benzoate [Chen 2017]; 1-(allyloxy)-2-methyl-1-oxopropan-2-yl 2-chloro-4-fluoro-5-(3,4,5,6-tetrahydrophthalimido)benzoate [Chen 2017]
Inhibitors (-) in Digitaria sanguinalis / Echinochloa crus-galli: 1-(allyloxy)-2-methyl-1-oxopropan-2-yl 2-chloro-5-(3,4,5,6-tetrahydrophthalimido)benzoate [Chen 2017]; 1-ethoxy-3-methyl-1-oxobut-2-en-2-yl 2-chloro-4-fluoro-5-(3,4,5,6-tetrahydrophthalimido)benzoate [Chen 2017]; 1-ethoxy-3-methyl-1-oxobut-2-en-2-yl 2-chloro-5-(3,4,5,6-tetrahydrophthalimido)benzoate [Chen 2017]; 1-ethoxy-3-methyl-1-oxobut-3-en-2-yl 2-chloro-4-fluoro-5-(3,4,5,6-tetrahydrophthalimido)benzoate [Chen 2017]; 1-ethoxy-3-methyl-1-oxobut-3-en-2-yl 2-chloro-5-(3,4,5,6-tetrahydrophthalimido)benzoate [Chen 2017]; 2-((allyloxy)carbonyl)allyl 2-chloro-4-fluoro-5-(3,4,5,6-tetrahydrophthalimido)benzoate [Chen 2017]; 2-(allyloxy)-2-oxoethyl 2-chloro-4-fluoro-5-(3,4,5,6-tetrahydrophthalimido)benzoate [Chen 2017]; 2-(allyloxy)-2-oxoethyl 2-chloro-5-(3,4,5,6-tetrahydrophthalimido)benzoate [Chen 2017]; design and synthesis of tetrahydrophthalimidobenzoates as protoporphyrinogen IX oxidase inhibiting herbicides, structure activity relationships, overview. Substitution of a fluorine atom at the 4-position of benzene ring results in better herbicidal activity than that with non-substitution. Among the conjunctional groups, methylene group with more methyl substitutions is the best [Chen 2017]; 2-(1-(((2-((2-chloro-4-fluoro-5-(3-methyl-2,6-dioxo-4-(trifluoromethyl)-3,6-dihydropyrimidin-1(2H)-yl)phenyl)thio)acetyl)thio)methyl)cyclopropyl)acetate [Lee 2021]; butafenacil [Lee 2021]; ethyl 2-(1-(((2-((2-chloro-4-fluoro-5-(3-methyl-2,6-dioxo-4-(trifluoromethyl)-3,6-dihydropyrimidin-1(2H)-yl)phenyl)thio)acetyl)thio)methyl)cyclopropyl)acetate [Lee 2021]; ethyl 2-(1-(((2-((2-chloro-4-fluoro-5-(3-methyl-2,6-dioxo-4-(trifluoromethyl)-3,6-dihydropyrimidin-1(2H)-yl)phenyl)thio)propanoyl)thio)methyl)cyclopropyl)acetate [Lee 2021]; isopropyl 2-(1-(((2-((2-chloro-4-fluoro-5-(3-methyl-2,6-dioxo-4-(trifluoromethyl)-3,6-dihydropyrimidin-1(2H)-yl)phenyl)thio)acetyl)thio)methyl)cyclopropyl)acetate [Lee 2021]; isopropyl 2-(1-(((2-((2-chloro-4-fluoro-5-(3-methyl-2,6-dioxo-4-(trifluoromethyl)-3,6-dihydropyrimidin-1(2H)-yl)phenyl)thio)propanoyl)thio)methyl)cyclopropyl)acetate [Lee 2021]; methyl 2-(1-((((2-chloro-4-fluoro-5-(3-methyl-2,6-dioxo-4-(trifluoromethyl)-3,6-dihydropyrimidin-1(2H)-yl)phenyl)alanyl)thio)methyl)cyclopropyl)acetate [Lee 2021]; methyl 2-(1-((((2-chloro-4-fluoro-5-(3-methyl-2,6-dioxo-4-(trifluoromethyl)-3,6-dihydropyrimidin-1(2H)-yl)phenyl)glycyl)thio)methyl)cyclopropyl)acetate [Lee 2021]; methyl 2-(1-(((2-((2-chloro-4-fluoro-5-(3-methyl-2,6-dioxo-4-(trifluoromethyl)-3,6-dihydropyrimidin-1(2H)-yl)phenyl)thio)propanoyl)thio)methyl)cyclopropyl)acetamide [Lee 2021]
Inhibitors (-) in Digitaria sanguinalis / Echinochloa crus-galli: methyl 2-(1-(((2-((2-chloro-4-fluoro-5-(3-methyl-2,6-dioxo-4-(trifluoromethyl)-3,6-dihydropyrimidin-1(2H)-yl)phenyl)thio)propanoyl)thio)methyl)cyclopropyl)acetate [Lee 2021]; propyl 2-(1-(((2-((2-chloro-4-fluoro-5-(3-methyl-2,6-dioxo-4-(trifluoromethyl)-3,6-dihydropyrimidin-1(2H)-yl)phenyl)thio)propanoyl)thio)methyl)cyclopropyl)acetate [Lee 2021]; saflufenacil [Lee 2021]; tiafenacil [Lee 2021]
Source tissue in Digitaria sanguinalis / Echinochloa crus-galli: leaf [Chen 2017]
Application in Digitaria sanguinalis / Echinochloa crus-galli: agriculture (Protox is one of the most important action targets of herbicides) [Luo 2008]
Names used in Digitaria sanguinalis / Echinochloa crus-galli: protox [Luo 2008]; PPO [Zhang 2010, Lee 2021]; protoporphyrinogen IX oxidase [Chen 2017]; protoporphyrinogen oxidase [Lee 2021]

Protein in Amaranthus retroflexus: studied in [Luo 2008, Zhang 2010, Chen 2017]
Substrates and products in Amaranthus retroflexus: protoporphyrinogen-IX + 3 O2 -> protoporphyrin-IX + 3 H2O2 [Luo 2008]
Inhibitors (-) in Amaranthus retroflexus: 1-(4-chlorophenyl)-3-[2,4-dichloro-5-[4-(difluoromethyl)-3-methyl-5-oxo-4,5-dihydro-1H-1,2,4-triazol-1-yl]phenyl]urea [Luo 2008]; 1-[2,4-dichloro-5-[4-(difluoromethyl)-3-methyl-5-oxo-4,5-dihydro-1H-1,2,4-triazol-1-yl]phenyl]-3-phenylurea [Luo 2008]; 1-[2-bromo-5-[4-(difluoromethyl)-3-methyl-5-oxo-4,5-dihydro-1H-1,2,4-triazol-1-yl]-4-fluorophenyl]-3-(4-chlorophenyl)urea [Luo 2008]; 1-[2-bromo-5-[4-(difluoromethyl)-3-methyl-5-oxo-4,5-dihydro-1H-1,2,4-triazol-1-yl]-4-fluorophenyl]-3-phenylurea [Luo 2008]; 1-[4-bromo-5-[4-(difluoromethyl)-3-methyl-5-oxo-4,5-dihydro-1H-1,2,4-triazol-1-yl]-2-fluorophenyl]-3-(4-chlorophenyl)urea [Luo 2008]; 1-[4-bromo-5-[4-(difluoromethyl)-3-methyl-5-oxo-4,5-dihydro-1H-1,2,4-triazol-1-yl]-2-fluorophenyl]-3-phenylurea [Luo 2008]; 1-[4-chloro-3-[4-(difluoromethyl)-3-methyl-5-oxo-4,5-dihydro-1H-1,2,4-triazol-1-yl]phenyl]-3-(4-chlorophenyl)urea [Luo 2008]; 1-[4-chloro-3-[4-(difluoromethyl)-3-methyl-5-oxo-4,5-dihydro-1H-1,2,4-triazol-1-yl]phenyl]-3-phenylurea [Luo 2008]; 2-[2,4-dichloro-5-(prop-2-yn-1-yloxy)phenyl]-5,6,7,8-tetrahydro[1,2,4]triazolo[4,3-a]pyridin-3(2H)-one (azafenidin) [Luo 2008]; 2-[2,4-dichloro-5-[4-(difluoromethyl)-3-methyl-5-oxo-4,5-dihydro-1H-1,2,4-triazol-1-yl]phenyl]-1H-isoindole-1,3(2H)-dione [Luo 2008]; 2-[2,4-dichloro-5-[4-(difluoromethyl)-3-methyl-5-oxo-4,5-dihydro-1H-1,2,4-triazol-1-yl]phenyl]-4,5,6,7-tetrahydro-1H-isoindole-1,3(2H)-dione [Luo 2008]; 2-[2,4-dichloro-5-[4-(difluoromethyl)-3-methyl-5-oxo-4,5-dihydro-1H-1,2,4-triazol-1-yl]phenyl]hexahydro-1H-isoindole-1,3(2H)-dione [Luo 2008]; 2-[2-bromo-5-[4-(difluoromethyl)-3-methyl-5-oxo-4,5-dihydro-1H-1,2,4-triazol-1-yl]-4-fluorophenyl]-1H-isoindole-1,3(2H)-dione [Luo 2008]; 2-[2-bromo-5-[4-(difluoromethyl)-3-methyl-5-oxo-4,5-dihydro-1H-1,2,4-triazol-1-yl]-4-fluorophenyl]-4,5,6,7-tetrahydro-1H-isoindole-1,3(2H)-dione [Luo 2008]; 2-[2-bromo-5-[4-(difluoromethyl)-3-methyl-5-oxo-4,5-dihydro-1H-1,2,4-triazol-1-yl]-4-fluorophenyl]hexahydro-1H-isoindole-1,3(2H)-dione [Luo 2008]; 2-[4-bromo-5-[4-(difluoromethyl)-3-methyl-5-oxo-4,5-dihydro-1H-1,2,4-triazol-1-yl]-2-fluorophenyl]-1H-isoindole-1,3(2H)-dione [Luo 2008]; 2-[4-bromo-5-[4-(difluoromethyl)-3-methyl-5-oxo-4,5-dihydro-1H-1,2,4-triazol-1-yl]-2-fluorophenyl]-4,5,6,7-tetrahydro-1H-isoindole-1,3(2H)-dione [Luo 2008]; 2-[4-bromo-5-[4-(difluoromethyl)-3-methyl-5-oxo-4,5-dihydro-1H-1,2,4-triazol-1-yl]-2-fluorophenyl]hexahydro-1H-isoindole-1,3(2H)-dione [Luo 2008]; 2-[4-chloro-3-[4-(difluoromethyl)-3-methyl-5-oxo-4,5-dihydro-1H-1,2,4-triazol-1-yl]phenyl]-1H-isoindole-1,3(2H)-dione [Luo 2008]
Inhibitors (-) in Amaranthus retroflexus: 2-[4-chloro-3-[4-(difluoromethyl)-3-methyl-5-oxo-4,5-dihydro-1H-1,2,4-triazol-1-yl]phenyl]-4,5,6,7-tetrahydro-1H-isoindole-1,3(2H)-dione [Luo 2008]; 2-[4-chloro-3-[4-(difluoromethyl)-3-methyl-5-oxo-4,5-dihydro-1H-1,2,4-triazol-1-yl]phenyl]hexahydro-1H-isoindole-1,3(2H)-dione [Luo 2008]; ethyl 2-chloro-3-[2-chloro-5-[4-(difluoromethyl)-3-methyl-5-oxo-4,5-dihydro-1H-1,2,4-triazol-1-yl]-4-fluorophenyl]propanoate (carfetrazone-ethyl) [Luo 2008]; methyl 2-[3-methyl-(2-fluoro-4-chloro-5-ethyl-sulfonamidephenyl)-4,5-dihydro-5-oxo-1H-1,2,4-triazol-4-yl]methylenephenyl-2-(E)-methoxyiminoacetate [Luo 2008]; methyl [2,4-dichloro-5-[4-(difluoromethyl)-3-methyl-5-oxo-4,5-dihydro-1H-1,2,4-triazol-1-yl]phenyl]amidosulfite (sulfentrazone) [Luo 2008]; 2-(2,4-dichloro-5-propoxyphenyl)-2,3,4,5,6,7-hexahydro-1H-isoindol-1-one [Zhang 2010]; 2-(3-amino-4-chlorophenyl)-2,3,4,5,6,7-hexahydro-1H-isoindol-1-one [Zhang 2010]; 2-(4-bromo-2-fluoro-5-hydroxyphenyl)-3-(prop-2-en-1-yloxy)-2,3,4,5,6,7-hexahydro-1H-isoindol-1-one [Zhang 2010]; 2-(4-bromo-2-fluoro-5-hydroxyphenyl)-3-hydroxy-2,3,4,5,6,7-hexahydro-1H-isoindol-1-one [Zhang 2010]; 2-(4-chloro-2-ethoxy-5-nitrophenyl)-3-hydroxy-2,3,4,5,6,7-hexahydro-1H-isoindol-1-one [Zhang 2010]; 2-(4-chloro-2-fluoro-5-methoxyphenyl)-3-hydroxyoctahydro-1H-isoindol-1-one [Zhang 2010]; 2-(4-chloro-2-fluoro-5-methoxyphenyl)-3-methoxy-2,3,4,5,6,7-hexahydro-1H-isoindol-1-one [Zhang 2010]; 2-(4-chloro-2-fluoro-5-methoxyphenyl)hexahydro-1H-isoindole-1,3(2H)-dione [Zhang 2010]; 2-(4-chloro-2-fluoro-5-propoxy-phenyl)-2,3,4,5,6,7-hexahydro-isoindol-1-one [Zhang 2010]; 2-(4-chloro-5-ethoxy-2-fluorophenyl)-2,3,4,5,6,7-hexahydro-1H-isoindol-1-one [Zhang 2010]; 2-(5-allyloxy-4-chloro-2-fluorophenyl)-2,3,4,5,6,7-hexahydro-isoindol-1-one [Zhang 2010]; 2-[2,4-dichloro-5-(prop-2-en-1-yloxy)phenyl]-3-hydroxy-2,3,4,5,6,7-hexahydro-1H-isoindol-1-one [Zhang 2010]; 2-[4-chloro-2-fluoro-5-(prop-2-en-1-yloxy)phenyl]-3-(prop-2-en-1-yloxy)-2,3,4,5,6,7-hexahydro-1H-isoindol-1-one [Zhang 2010]; 2-[4-chloro-2-fluoro-5-(prop-2-en-1-yloxy)phenyl]-3-hydroxy-2,3,4,5,6,7-hexahydro-1H-isoindol-1-one [Zhang 2010]; 2-[4-chloro-2-fluoro-5-(prop-2-en-1-yloxy)phenyl]-3-hydroxyoctahydro-1H-isoindol-1-one [Zhang 2010]; 2-[4-chloro-2-fluoro-5-(prop-2-yn-1-yloxy)phenyl]-3-hydroxyoctahydro-1H-isoindol-1-one [Zhang 2010]; 2-[4-chloro-2-fluoro-5-(propan-2-yloxy)phenyl]-2,3,4,5,6,7-hexahydro-1H-isoindol-1-one [Zhang 2010]; 2-[4-chloro-5-(cyclopentyloxy)-2-fluorophenyl]-3-hydroxyoctahydro-1H-isoindol-1-one [Zhang 2010]
Inhibitors (-) in Amaranthus retroflexus: 2-{4-chloro-2-fluoro-5-[(3-fluorobenzyl)oxy]phenyl}-3-hydroxy-2,3,4,5,6,7-hexahydro-1H-isoindol-1-one [Zhang 2010]; 2-{4-chloro-5-[(3-chlorobenzyl)oxy]-2-fluorophenyl}-3-(prop-2-en-1-yloxy)-2,3,4,5,6,7-hexahydro-1H-isoindol-1-one [Zhang 2010]; 2-{4-chloro-5-[(3-chlorobenzyl)oxy]-2-fluorophenyl}-3-ethoxy-2,3,4,5,6,7-hexahydro-1H-isoindol-1-one [Zhang 2010]; 2-{4-chloro-5-[(3-chlorobenzyl)oxy]-2-fluorophenyl}-3-methoxy-2,3,4,5,6,7-hexahydro-1H-isoindol-1-one [Zhang 2010]; 4-chloro-phthalimide [Zhang 2010]; chlorphthalim [Zhang 2010]; ethyl 2-[2-chloro-4-fluoro-5-(1-hydroxy-3-oxooctahydro-2H-isoindol-2-yl)phenoxy]propanoate [Zhang 2010]; ethyl 2-[2-chloro-5-(1,3-dioxooctahydro-2H-isoindol-2-yl)-4-fluorophenoxy]propanoate [Zhang 2010]; ethyl [2-chloro-4-fluoro-5-(1-hydroxy-3-oxooctahydro-2H-isoindol-2-yl)phenoxy]acetate [Zhang 2010]; ethyl [2-chloro-5-(1,3-dioxooctahydro-2H-isoindol-2-yl)-4-fluorophenoxy]acetate [Zhang 2010]; design, syntheses and crystal structures of N-phenyl pyrrolidin-2-ones and N-phenyl-1H-pyrrol-2-ones as protoporphyrinogen oxidase inhibitors, quantitative structure-activity relationships, overview [Zhang 2010]; oxadiargyl (derived from chlorphthalim) [Zhang 2010]; oxadiazon (derived from chlorphthalim) [Zhang 2010]; pentoxazone (derived from chlorphthalim) [Zhang 2010]; sulfentrazone (derived from chlorphthalim) [Zhang 2010]; (E)-4-ethoxy-3-methyl-4-oxobut-2-en-2-yl 2-chloro-4-fluoro-5-(3,4,5,6-tetrahydrophthalimido)benzoate [Chen 2017]; (E)-4-ethoxy-3-methyl-4-oxobut-2-en-2-yl 2-chloro-5-(3,4,5,6-tetrahydrophthalimido)benzoate [Chen 2017]; (E)-4-ethoxy-4-oxobut-2-en-2-yl 2-chloro-4-fluoro-5-(3,4,5,6-tetrahydrophthalimido)benzoate [Chen 2017]; (E)-4-ethoxy-4-oxobut-2-en-2-yl 2-chloro-5-(3,4,5,6-tetrahydrophthalimido)benzoate [Chen 2017]; (E)-4-oxo-4-propoxybut-2-en-1-yl 2-chloro-4-fluoro-5-(3,4,5,6-tetrahydrophthalimido)benzoate [Chen 2017]; (E)-4-oxo-4-propoxybut-2-en-1-yl 2-chloro-5-(3,4,5,6-tetrahydrophthalimido)benzoate [Chen 2017]; 1-(allyloxy)-1-oxopropan-2-yl 2-chloro-4-fluoro-5-(3,4,5,6-tetrahydrophthalimido)benzoate [Chen 2017]; 1-(allyloxy)-1-oxopropan-2-yl 2-chloro-5-(3,4,5,6-tetrahydrophthalimido)benzoate [Chen 2017]; 1-(allyloxy)-2-methyl-1-oxopropan-2-yl 2-chloro-4-fluoro-5-(3,4,5,6-tetrahydrophthalimido)benzoate [Chen 2017]; 1-(allyloxy)-2-methyl-1-oxopropan-2-yl 2-chloro-5-(3,4,5,6-tetrahydrophthalimido)benzoate [Chen 2017]; 1-ethoxy-3-methyl-1-oxobut-2-en-2-yl 2-chloro-4-fluoro-5-(3,4,5,6-tetrahydrophthalimido)benzoate [Chen 2017]
Inhibitors (-) in Amaranthus retroflexus: 1-ethoxy-3-methyl-1-oxobut-2-en-2-yl 2-chloro-5-(3,4,5,6-tetrahydrophthalimido)benzoate [Chen 2017]; 1-ethoxy-3-methyl-1-oxobut-3-en-2-yl 2-chloro-4-fluoro-5-(3,4,5,6-tetrahydrophthalimido)benzoate [Chen 2017]; 1-ethoxy-3-methyl-1-oxobut-3-en-2-yl 2-chloro-5-(3,4,5,6-tetrahydrophthalimido)benzoate [Chen 2017]; 2-((allyloxy)carbonyl)allyl 2-chloro-4-fluoro-5-(3,4,5,6-tetrahydrophthalimido)benzoate [Chen 2017]; 2-(allyloxy)-2-oxoethyl 2-chloro-4-fluoro-5-(3,4,5,6-tetrahydrophthalimido)benzoate [Chen 2017]; 2-(allyloxy)-2-oxoethyl 2-chloro-5-(3,4,5,6-tetrahydrophthalimido)benzoate [Chen 2017]; design and synthesis of tetrahydrophthalimidobenzoates as protoporphyrinogen IX oxidase inhibiting herbicides, structure activity relationships, overview. Substitution of a fluorine atom at the 4-position of benzene ring results in better herbicidal activity than that with non-substitution. Among the conjunctional groups, methylene group with more methyl substitutions is the best [Chen 2017]
Source tissue in Amaranthus retroflexus: leaf [Chen 2017]
Application in Amaranthus retroflexus: agriculture (Protox is one of the most important action targets of herbicides) [Luo 2008]
Names used in Amaranthus retroflexus: protox [Luo 2008]; PPO [Zhang 2010]; protoporphyrinogen IX oxidase [Chen 2017]

Protein in Zea mays: studied in [Matringe 1989a, Matringe 1989b, de Marco 2003, Li 2008]
Natural substrates and products in Zea mays: protoporphyrinogen-IX + 3 O2 -> protoporphyrin-IX + 3 H2O2 (penultimate step of heme and chlorophyll biosynthesis) [Matringe 1989a, Matringe 1989b]; protoporphyrinogen IX + 3 O2 -> protoporphyrin + 3 H2O2 [Li 2008]
Substrates and products in Zea mays: protoporphyrinogen-IX + 3 O2 -> protoporphyrin-IX + 3 H2O2 [Matringe 1989a, Matringe 1989b]; protoporphyrinogen IX + 3 O2 -> protoporphyrin + 3 H2O2 (i.e. protogen IX) [Li 2008]
Activators (+) in Zea mays: Diamide (activates the N-terminally processed-like enzyme form and processed native form) [de Marco 2003]; H2O2 (activates the N-terminally processed-like enzyme form and processed native form) [de Marco 2003]
Inhibitors (-) in Zea mays: acifluorfen-methyl [Matringe 1989a, Matringe 1989b]; inhibited by peroxidizing herbizides [Matringe 1989a]; [5-(t-butyl)-3-(2,4-dichloro-5-isopropoxyphenyl)-1,3,4-oxadiazol-2-one] (peroxidizing herbizides) [Matringe 1989a]; DTT (inhibits activity of N-terminally processed-like enzyme form) [de Marco 2003]; NADH (inhibits activity of N-terminally processed-like enzyme form) [de Marco 2003]; NADPH (inhibits activity of N-terminally processed-like enzyme form) [de Marco 2003]; 2,2'-[[4-(5,7-dimethyl-4-oxo-4,7-dihydro-3H-pyrazolo[3,4-d][1,2,3]triazin-3-yl)-5-fluorobenzene-1,2-diyl]bis(oxy)]bis(N-prop-2-en-1-ylacetamide) [Li 2008]; 2,2'-[[4-(5,7-dimethyl-4-oxo-4,7-dihydro-3H-pyrazolo[3,4-d][1,2,3]triazin-3-yl)-5-fluorobenzene-1,2-diyl]bis(oxy)]bis(N-prop-2-yn-1-ylacetamide) [Li 2008]; 2,2'-[[4-fluoro-5-(4-oxo-6-prop-2-en-1-yl-4,6-dihydro-3H-pyrazolo[3,4-d][1,2,3]triazin-3-yl)benzene-1,2-diyl]bis(oxy)]bis(N-prop-2-en-1-ylacetamide) [Li 2008]; 2,2'-[[4-fluoro-5-(4-oxo-6-prop-2-en-1-yl-4,6-dihydro-3H-pyrazolo[3,4-d][1,2,3]triazin-3-yl)benzene-1,2-diyl]bis(oxy)]bis(N-prop-2-yn-1-ylacetamide) [Li 2008]; 2,2'-[[4-fluoro-5-(4-oxo-6-propyl-4,6-dihydro-3H-pyrazolo[3,4-d][1,2,3]triazin-3-yl)benzene-1,2-diyl]bis(oxy)]bis(N-prop-2-en-1-ylacetamide) [Li 2008]; 2,2'-[[4-fluoro-5-(4-oxo-6-propyl-4,6-dihydro-3H-pyrazolo[3,4-d][1,2,3]triazin-3-yl)benzene-1,2-diyl]bis(oxy)]bis(N-prop-2-yn-1-ylacetamide) [Li 2008]; 2,2'-[[4-fluoro-5-(4-oxo-7-prop-2-en-1-yl-4,7-dihydro-3H-pyrazolo[3,4-d][1,2,3]triazin-3-yl)benzene-1,2-diyl]bis(oxy)]bis(N-prop-2-en-1-ylacetamide) [Li 2008]; 2,2'-[[4-fluoro-5-(4-oxo-7-prop-2-en-1-yl-4,7-dihydro-3H-pyrazolo[3,4-d][1,2,3]triazin-3-yl)benzene-1,2-diyl]bis(oxy)]bis(N-prop-2-yn-1-ylacetamide) [Li 2008]; 2,2'-[[4-fluoro-5-(4-oxo-7-propyl-4,7-dihydro-3H-pyrazolo[3,4-d][1,2,3]triazin-3-yl)benzene-1,2-diyl]bis(oxy)]bis(N-prop-2-en-1-ylacetamide) [Li 2008]; 2,2'-[[4-fluoro-5-(4-oxo-7-propyl-4,7-dihydro-3H-pyrazolo[3,4-d][1,2,3]triazin-3-yl)benzene-1,2-diyl]bis(oxy)]bis(N-prop-2-yn-1-ylacetamide) [Li 2008]; 2,2'-[[4-fluoro-5-(7-methyl-4-oxo-4,7-dihydro-3H-pyrazolo[3,4-d][1,2,3]triazin-3-yl)benzene-1,2-diyl]bis(oxy)]bis(N-prop-2-en-1-ylacetamide) [Li 2008]; 2,2'-[[4-fluoro-5-(7-methyl-4-oxo-4,7-dihydro-3H-pyrazolo[3,4-d][1,2,3]triazin-3-yl)benzene-1,2-diyl]bis(oxy)]bis(N-prop-2-yn-1-ylacetamide) [Li 2008]; 2,2'-[[4-fluoro-5-[7-methyl-4-oxo-5-(trifluoromethyl)-4,7-dihydro-3H-pyrazolo[3,4-d][1,2,3]triazin-3-yl]benzene-1,2-diyl]bis(oxy)]bis(N-prop-2-en-1-ylacetamide) [Li 2008]
Inhibitors (-) in Zea mays: 2,2'-[[4-fluoro-5-[7-methyl-4-oxo-5-(trifluoromethyl)-4,7-dihydro-3H-pyrazolo[3,4-d][1,2,3]triazin-3-yl]benzene-1,2-diyl]bis(oxy)]bis(N-prop-2-yn-1-ylacetamide) [Li 2008]; 2-chloro-4-fluoro-5-(7-methyl-4-oxo-4,7-dihydro-3H-pyrazolo[3,4-d][1,2,3]triazin-3-yl)phenyl ethyl carbonate [Li 2008]; 2-[4-fluoro-3-(7-methyl-4-oxo-4,7-dihydro-3H-pyrazolo[3,4-d][1,2,3]triazin-3-yl)phenoxy]-N-prop-2-en-1-ylacetamide [Li 2008]; 2-[4-fluoro-5-(7-methyl-4-oxo-4,7-dihydro-3H-pyrazolo[3,4-d][1,2,3]triazin-3-yl)-2-[2-oxo-2-(prop-2-en-1-ylamino)ethoxy]phenoxy]-N-propylacetamide [Li 2008]; 3-(4-chloro-2-fluoro-5-hydroxyphenyl)-7-methyl-3,7-dihydro-4H-pyrazolo[3,4-d][1,2,3]triazin-4-one [Li 2008]; 3-(4-chloro-2-fluoro-5-methoxyphenyl)-7-methyl-3,7-dihydro-4H-pyrazolo[3,4-d][1,2,3]triazin-4-one [Li 2008]; 3-(5-butoxy-4-chloro-2-fluorophenyl)-7-methyl-3,7-dihydro-4H-pyrazolo[3,4-d][1,2,3]triazin-4-one [Li 2008]; 3-[4-chloro-2-fluoro-5-(pentyloxy)phenyl]-7-methyl-3,7-dihydro-4H-pyrazolo[3,4-d][1,2,3]triazin-4-one [Li 2008]; 3-[4-chloro-2-fluoro-5-(prop-2-en-1-yloxy)phenyl]-6-prop-2-en-1-yl-3,6-dihydro-4H-pyrazolo[3,4-d][1,2,3]triazin-4-one [Li 2008]; 3-[4-chloro-2-fluoro-5-(prop-2-en-1-yloxy)phenyl]-7-methyl-3,7-dihydro-4H-pyrazolo[3,4-d][1,2,3]triazin-4-one [Li 2008]; 3-[4-chloro-2-fluoro-5-(prop-2-en-1-yloxy)phenyl]-7-prop-2-en-1-yl-3,7-dihydro-4H-pyrazolo[3,4-d][1,2,3]triazin-4-one [Li 2008]; 3-[4-chloro-2-fluoro-5-(prop-2-yn-1-yloxy)phenyl]-5,7-dimethyl-3,7-dihydro-4H-pyrazolo[3,4-d][1,2,3]triazin-4-one [Li 2008]; 3-[4-chloro-2-fluoro-5-(prop-2-yn-1-yloxy)phenyl]-6-prop-2-en-1-yl-3,6-dihydro-4H-pyrazolo[3,4-d][1,2,3]triazin-4-one [Li 2008]; 3-[4-chloro-2-fluoro-5-(prop-2-yn-1-yloxy)phenyl]-7-methyl-3,7-dihydro-4H-pyrazolo[3,4-d][1,2,3]triazin-4-one [Li 2008]; 3-[4-chloro-2-fluoro-5-(prop-2-yn-1-yloxy)phenyl]-7-methyl-5-(trifluoromethyl)-3,7-dihydro-4H-pyrazolo[3,4-d][1,2,3]triazin-4-one [Li 2008]; 3-[4-chloro-2-fluoro-5-(prop-2-yn-1-yloxy)phenyl]-7-prop-2-en-1-yl-3,7-dihydro-4H-pyrazolo[3,4-d][1,2,3]triazin-4-one [Li 2008]; 3-[4-chloro-2-fluoro-5-[(2-methoxyethoxy)methoxy]phenyl]-7-methyl-3,7-dihydro-4H-pyrazolo[3,4-d][1,2,3]triazin-4-one [Li 2008]; 3-[4-chloro-5-(cyclohexyloxy)-2-fluorophenyl]-7-methyl-3,7-dihydro-4H-pyrazolo[3,4-d][1,2,3]triazin-4-one [Li 2008]; 3-[4-chloro-5-[(2-chloroprop-2-en-1-yl)oxy]-2-fluorophenyl]-7-methyl-3,7-dihydro-4H-pyrazolo[3,4-d][1,2,3]triazin-4-one [Li 2008]; 3-[4-chloro-5-[(3-chloroprop-2-en-1-yl)oxy]-2-fluorophenyl]-7-methyl-3,7-dihydro-4H-pyrazolo[3,4-d][1,2,3]triazin-4-one [Li 2008]
Inhibitors (-) in Zea mays: flumioxazin [Li 2008]; 5(3)-amino-N-phenyl-1H-pyrazole-4-carboxamide derivative inhibitor synthesis and structure determination by NMR and single-crystal X-ray diffraction analysis, structure-activity relationships, overview. Herbicical activity of inhibitor compounds, overview [Li 2008]; [2-chloro-4-fluoro-5-(7-methyl-4-oxo-4,7-dihydro-3H-pyrazolo[3,4-d][1,2,3]triazin-3-yl)phenoxy]acetonitrile [Li 2008]
IC50 in Zea mays: pI50 values of 5(3)-amino-N-phenyl-1H-pyrazole-4-carboxamide derivative inhibitors, overview [Li 2008]
KM in Zea mays: kinetics [de Marco 2003]
Localisation in Zea mays: etioplast [Matringe 1989b, Li 2008]; chloroplast (enzyme possesses a chloroplastic transit peptide which is cleaved off during maturation in the chloroplast) [de Marco 2003]; membrane [de Marco 2003]
Source tissue in Zea mays: leaf [de Marco 2003, Li 2008]; seedling [Li 2008]
Post-translational modification in Zea mays: determination of cleavage sites [de Marco 2003]
pH optimum in Zea mays: 7.3-7.8 (assay at) [Li 2008]
Temperature optimum in Zea mays: 25-30 °C (assay at) [Li 2008]
Cloning in Zea mays: enzyme is nuclearly encoded, DNA sequence determination and analysis of native, recombinant, and processed enzyme, expression in Escherichia coli [de Marco 2003]
Purification in Zea mays: native enzyme from etioplasts and chloroplasts, recombinant enzyme from an Escherichia coli thioredoxin-deficient strain [de Marco 2003]
Names used in Zea mays: PPO [de Marco 2003, Li 2008]; protoporphyrinogen IX oxidase [de Marco 2003]

Protein in Brassica juncea / Setaria viridis: studied in [Luo 2008, Zhang 2010]
Substrates and products in Brassica juncea / Setaria viridis: protoporphyrinogen-IX + 3 O2 -> protoporphyrin-IX + 3 H2O2 [Luo 2008]
Inhibitors (-) in Brassica juncea / Setaria viridis: 1-(4-chlorophenyl)-3-[2,4-dichloro-5-[4-(difluoromethyl)-3-methyl-5-oxo-4,5-dihydro-1H-1,2,4-triazol-1-yl]phenyl]urea [Luo 2008]; 1-[2,4-dichloro-5-[4-(difluoromethyl)-3-methyl-5-oxo-4,5-dihydro-1H-1,2,4-triazol-1-yl]phenyl]-3-phenylurea [Luo 2008]; 1-[2-bromo-5-[4-(difluoromethyl)-3-methyl-5-oxo-4,5-dihydro-1H-1,2,4-triazol-1-yl]-4-fluorophenyl]-3-(4-chlorophenyl)urea [Luo 2008]; 1-[2-bromo-5-[4-(difluoromethyl)-3-methyl-5-oxo-4,5-dihydro-1H-1,2,4-triazol-1-yl]-4-fluorophenyl]-3-phenylurea [Luo 2008]; 1-[4-bromo-5-[4-(difluoromethyl)-3-methyl-5-oxo-4,5-dihydro-1H-1,2,4-triazol-1-yl]-2-fluorophenyl]-3-(4-chlorophenyl)urea [Luo 2008]; 1-[4-bromo-5-[4-(difluoromethyl)-3-methyl-5-oxo-4,5-dihydro-1H-1,2,4-triazol-1-yl]-2-fluorophenyl]-3-phenylurea [Luo 2008]; 1-[4-chloro-3-[4-(difluoromethyl)-3-methyl-5-oxo-4,5-dihydro-1H-1,2,4-triazol-1-yl]phenyl]-3-(4-chlorophenyl)urea [Luo 2008]; 1-[4-chloro-3-[4-(difluoromethyl)-3-methyl-5-oxo-4,5-dihydro-1H-1,2,4-triazol-1-yl]phenyl]-3-phenylurea [Luo 2008]; 2-[2,4-dichloro-5-(prop-2-yn-1-yloxy)phenyl]-5,6,7,8-tetrahydro[1,2,4]triazolo[4,3-a]pyridin-3(2H)-one (azafenidin) [Luo 2008]; 2-[2,4-dichloro-5-[4-(difluoromethyl)-3-methyl-5-oxo-4,5-dihydro-1H-1,2,4-triazol-1-yl]phenyl]-1H-isoindole-1,3(2H)-dione [Luo 2008]; 2-[2,4-dichloro-5-[4-(difluoromethyl)-3-methyl-5-oxo-4,5-dihydro-1H-1,2,4-triazol-1-yl]phenyl]-4,5,6,7-tetrahydro-1H-isoindole-1,3(2H)-dione [Luo 2008]; 2-[2,4-dichloro-5-[4-(difluoromethyl)-3-methyl-5-oxo-4,5-dihydro-1H-1,2,4-triazol-1-yl]phenyl]hexahydro-1H-isoindole-1,3(2H)-dione [Luo 2008]; 2-[2-bromo-5-[4-(difluoromethyl)-3-methyl-5-oxo-4,5-dihydro-1H-1,2,4-triazol-1-yl]-4-fluorophenyl]-1H-isoindole-1,3(2H)-dione [Luo 2008]; 2-[2-bromo-5-[4-(difluoromethyl)-3-methyl-5-oxo-4,5-dihydro-1H-1,2,4-triazol-1-yl]-4-fluorophenyl]-4,5,6,7-tetrahydro-1H-isoindole-1,3(2H)-dione [Luo 2008]; 2-[2-bromo-5-[4-(difluoromethyl)-3-methyl-5-oxo-4,5-dihydro-1H-1,2,4-triazol-1-yl]-4-fluorophenyl]hexahydro-1H-isoindole-1,3(2H)-dione [Luo 2008]; 2-[4-bromo-5-[4-(difluoromethyl)-3-methyl-5-oxo-4,5-dihydro-1H-1,2,4-triazol-1-yl]-2-fluorophenyl]-1H-isoindole-1,3(2H)-dione [Luo 2008]; 2-[4-bromo-5-[4-(difluoromethyl)-3-methyl-5-oxo-4,5-dihydro-1H-1,2,4-triazol-1-yl]-2-fluorophenyl]-4,5,6,7-tetrahydro-1H-isoindole-1,3(2H)-dione [Luo 2008]; 2-[4-bromo-5-[4-(difluoromethyl)-3-methyl-5-oxo-4,5-dihydro-1H-1,2,4-triazol-1-yl]-2-fluorophenyl]hexahydro-1H-isoindole-1,3(2H)-dione [Luo 2008]
Inhibitors (-) in Brassica juncea / Setaria viridis: 2-[4-chloro-3-[4-(difluoromethyl)-3-methyl-5-oxo-4,5-dihydro-1H-1,2,4-triazol-1-yl]phenyl]-1H-isoindole-1,3(2H)-dione [Luo 2008]; 2-[4-chloro-3-[4-(difluoromethyl)-3-methyl-5-oxo-4,5-dihydro-1H-1,2,4-triazol-1-yl]phenyl]-4,5,6,7-tetrahydro-1H-isoindole-1,3(2H)-dione [Luo 2008]; 2-[4-chloro-3-[4-(difluoromethyl)-3-methyl-5-oxo-4,5-dihydro-1H-1,2,4-triazol-1-yl]phenyl]hexahydro-1H-isoindole-1,3(2H)-dione [Luo 2008]; ethyl 2-chloro-3-[2-chloro-5-[4-(difluoromethyl)-3-methyl-5-oxo-4,5-dihydro-1H-1,2,4-triazol-1-yl]-4-fluorophenyl]propanoate (carfetrazone-ethyl) [Luo 2008]; methyl 2-[3-methyl-(2-fluoro-4-chloro-5-ethyl-sulfonamidephenyl)-4,5-dihydro-5-oxo-1H-1,2,4-triazol-4-yl]methylenephenyl-2-(E)-methoxyiminoacetate [Luo 2008]; methyl [2,4-dichloro-5-[4-(difluoromethyl)-3-methyl-5-oxo-4,5-dihydro-1H-1,2,4-triazol-1-yl]phenyl]amidosulfite (sulfentrazone) [Luo 2008]; 2-(2,4-dichloro-5-propoxyphenyl)-2,3,4,5,6,7-hexahydro-1H-isoindol-1-one [Zhang 2010]; 2-(3-amino-4-chlorophenyl)-2,3,4,5,6,7-hexahydro-1H-isoindol-1-one [Zhang 2010]; 2-(4-bromo-2-fluoro-5-hydroxyphenyl)-3-(prop-2-en-1-yloxy)-2,3,4,5,6,7-hexahydro-1H-isoindol-1-one [Zhang 2010]; 2-(4-bromo-2-fluoro-5-hydroxyphenyl)-3-hydroxy-2,3,4,5,6,7-hexahydro-1H-isoindol-1-one [Zhang 2010]; 2-(4-chloro-2-ethoxy-5-nitrophenyl)-3-hydroxy-2,3,4,5,6,7-hexahydro-1H-isoindol-1-one [Zhang 2010]; 2-(4-chloro-2-fluoro-5-methoxyphenyl)-3-hydroxyoctahydro-1H-isoindol-1-one [Zhang 2010]; 2-(4-chloro-2-fluoro-5-methoxyphenyl)-3-methoxy-2,3,4,5,6,7-hexahydro-1H-isoindol-1-one [Zhang 2010]; 2-(4-chloro-2-fluoro-5-methoxyphenyl)hexahydro-1H-isoindole-1,3(2H)-dione [Zhang 2010]; 2-(4-chloro-2-fluoro-5-propoxy-phenyl)-2,3,4,5,6,7-hexahydro-isoindol-1-one [Zhang 2010]; 2-(4-chloro-5-ethoxy-2-fluorophenyl)-2,3,4,5,6,7-hexahydro-1H-isoindol-1-one [Zhang 2010]; 2-(5-allyloxy-4-chloro-2-fluorophenyl)-2,3,4,5,6,7-hexahydro-isoindol-1-one [Zhang 2010]; 2-[2,4-dichloro-5-(prop-2-en-1-yloxy)phenyl]-3-hydroxy-2,3,4,5,6,7-hexahydro-1H-isoindol-1-one [Zhang 2010]; 2-[4-chloro-2-fluoro-5-(prop-2-en-1-yloxy)phenyl]-3-(prop-2-en-1-yloxy)-2,3,4,5,6,7-hexahydro-1H-isoindol-1-one [Zhang 2010]; 2-[4-chloro-2-fluoro-5-(prop-2-en-1-yloxy)phenyl]-3-hydroxy-2,3,4,5,6,7-hexahydro-1H-isoindol-1-one [Zhang 2010]; 2-[4-chloro-2-fluoro-5-(prop-2-en-1-yloxy)phenyl]-3-hydroxyoctahydro-1H-isoindol-1-one [Zhang 2010]; 2-[4-chloro-2-fluoro-5-(prop-2-yn-1-yloxy)phenyl]-3-hydroxyoctahydro-1H-isoindol-1-one [Zhang 2010]
Inhibitors (-) in Brassica juncea / Setaria viridis: 2-[4-chloro-2-fluoro-5-(propan-2-yloxy)phenyl]-2,3,4,5,6,7-hexahydro-1H-isoindol-1-one [Zhang 2010]; 2-[4-chloro-5-(cyclopentyloxy)-2-fluorophenyl]-3-hydroxyoctahydro-1H-isoindol-1-one [Zhang 2010]; 2-{4-chloro-2-fluoro-5-[(3-fluorobenzyl)oxy]phenyl}-3-hydroxy-2,3,4,5,6,7-hexahydro-1H-isoindol-1-one [Zhang 2010]; 2-{4-chloro-5-[(3-chlorobenzyl)oxy]-2-fluorophenyl}-3-(prop-2-en-1-yloxy)-2,3,4,5,6,7-hexahydro-1H-isoindol-1-one [Zhang 2010]; 2-{4-chloro-5-[(3-chlorobenzyl)oxy]-2-fluorophenyl}-3-ethoxy-2,3,4,5,6,7-hexahydro-1H-isoindol-1-one [Zhang 2010]; 2-{4-chloro-5-[(3-chlorobenzyl)oxy]-2-fluorophenyl}-3-methoxy-2,3,4,5,6,7-hexahydro-1H-isoindol-1-one [Zhang 2010]; 4-chloro-phthalimide [Zhang 2010]; chlorphthalim [Zhang 2010]; ethyl 2-[2-chloro-4-fluoro-5-(1-hydroxy-3-oxooctahydro-2H-isoindol-2-yl)phenoxy]propanoate [Zhang 2010]; ethyl 2-[2-chloro-5-(1,3-dioxooctahydro-2H-isoindol-2-yl)-4-fluorophenoxy]propanoate [Zhang 2010]; ethyl [2-chloro-4-fluoro-5-(1-hydroxy-3-oxooctahydro-2H-isoindol-2-yl)phenoxy]acetate [Zhang 2010]; ethyl [2-chloro-5-(1,3-dioxooctahydro-2H-isoindol-2-yl)-4-fluorophenoxy]acetate [Zhang 2010]; design, syntheses and crystal structures of N-phenyl pyrrolidin-2-ones and N-phenyl-1H-pyrrol-2-ones as protoporphyrinogen oxidase inhibitors, quantitative structure-activity relationships, overview [Zhang 2010]; oxadiargyl (derived from chlorphthalim) [Zhang 2010]; oxadiazon (derived from chlorphthalim) [Zhang 2010]; pentoxazone (derived from chlorphthalim) [Zhang 2010]; sulfentrazone (derived from chlorphthalim) [Zhang 2010]
Application in Brassica juncea / Setaria viridis: agriculture (Protox is one of the most important action targets of herbicides) [Luo 2008]
Names used in Brassica juncea / Setaria viridis: protox [Luo 2008]; PPO [Zhang 2010]

References:
[Matringe 1989a] Matringe, M.; Camadro, J.M.; Labbe, P.; Scalla, R. Protoporphyrinogen oxidase inhibition by three peroxidizing herbicides: oxadiazon, LS 82-556 and M&B 39279 (1989), FEBS Lett., 245, 35-38.
[Matringe 1989b] Matringe, M.; Camadro, J.M.; Labbe, P.; Scalla, R. Protoporphyrinogen oxidase as a molecular target for diphenyl ether herbicides (1989), Biochem. J., 260, 231-235.
[de Marco 2003] de Marco, A.; Volrath, S.; Law, M.; Fonne-Pfister, R. Correct identification of the chloroplastic protoporphyrinogen IX oxidase N-terminus places the biochemical data in frame (2003), Biochem. Biophys. Res. Commun., 309, 873-878.
[Luo 2008] Luo, Y.P.; Jiang, L.L.; Wang, G.D.; Chen, Q.; Yang, G.F. Syntheses and herbicidal activities of novel triazolinone derivatives (2008), J. Agric. Food Chem., 56, 2118-2124.
[Li 2008] Li, H.B.; Zhu, Y.Q.; Song, X.W.; Hu, F.Z.; Liu, B.; Li, Y.H.; Niu, Z.X.; Liu, P.; Wang, Z.H.; Song, H.B.; Zou, X.M.; Yang, H.Z. Novel protoporphyrinogen oxidase inhibitors: 3H-pyrazolo[3,4-d][1,2,3]triazin-4-one derivatives (2008), J. Agric. Food Chem., 56, 9535-9542.
[Zhang 2010] Zhang, L.; Tan, Y.; Wang, N.X.; Wu, Q.Y.; Xi, Z.; Yang, G.F. Design, syntheses and 3D-QSAR studies of novel N-phenyl pyrrolidin-2-ones and N-phenyl-1H-pyrrol-2-ones as protoporphyrinogen oxidase inhibitors (2010), Bioorg. Med. Chem., 18, 7948-7956.
[Chen 2017] Chen, L.; Zhang, Y.; Yu, H.; Cui, D.; Li, B. Tetrahydrophthalimidobenzoates as protoporphyrinogen IX oxidase inhibiting herbicides (2017), Pestic. Biochem. Physiol., 139, 40-45 .
[Lee 2021] Lee, W.; Kwon, Y.; Lee, K.; Choi, J.; Seu, Y. Synthesis of cyclopropyl ester and amide substituted pyrimidinediones as protoporphyrinogen oxidase-inhibiting herbicides (2021), Bull. Korean Chem. Soc., 42, 420-428 .